P2X7 receptor signalling complex
Homo sapiens, CORUM

Since the authors did not specify HSP70, we used isoform HSPA1A.

Functions: monoatomic ion channel activity; plasma membrane; monoatomic ion transport; cytoskeleton organization; cell surface receptor signaling pathway
Drugs: We have not found any information about the effect of lifitegrast on the lifitegrast complex
Cell line: HEK293 cells
Purification: coimmunoprecipitation
Reference: PMID 11707406

Subunits (12):
- ACTB (actin beta): Actin, cytoplasmic 1
- ACTN4 (actinin alpha 4): Alpha-actinin-4
- HSP90AB1 (heat shock protein 90 alpha family class B member 1): Heat shock protein HSP 90-beta
- HSPA1A (heat shock protein family A (Hsp70) member 1A): Heat shock 70 kDa protein 1A
- HSPA8 (heat shock protein family A (Hsp70) member 8): Heat shock cognate 71 kDa protein
- ITGB2 (integrin subunit beta 2): Integrin beta-2
- LAMA3 (laminin subunit alpha 3): Laminin subunit alpha-3
- MPP3 (MAGUK p55 scaffold protein 3): MAGUK p55 subfamily member 3
- P2RX7 (purinergic receptor P2X 7): P2X purinoceptor 7
- PI4KA (phosphatidylinositol 4-kinase alpha): Phosphatidylinositol 4-kinase alpha
- PTPRB (protein tyrosine phosphatase receptor type B): Receptor-type tyrosine-protein phosphatase beta
- SVIL (supervillin): Supervillin
